Organism: Corynebacterium glutamicum (strain R)

Sub-pathway: L-serine from 3-phospho-D-glycerate
Step 2 of 3: Phosphoserine aminotransferase, gene serC (cgR_0942), UniProt A4QCG9, EC 2.6.1.52
  O-phospho-L-serine + 2-oxoglutarate = 3-phosphooxypyruvate + L-glutamate [RHEA:14329]
  4-(phosphooxy)-L-threonine + 2-oxoglutarate = (R)-3-hydroxy-2-oxo-4-phosphooxybutanoate + L-glutamate [RHEA:16573]
  Cofactors: pyridoxal 5'-phosphate
  Location: Cytoplasm
  Evidence for the pathway: by sequence model

Pathway: L-serine biosynthesis (amino-acid biosynthesis) in Corynebacterium glutamicum (strain R).
